Network: Shigella IpgD to ARNO-ARF-ACTB_G signaling pathway
KEGG network element N01067, Homo sapiens
Type: Pathogen

Definition:
IpgD -> PI(5)P -> PI3K -> PIP3 -> ARNO -> ARF6 -> ARF1 -> (WASF+ABI1+HSPC300+CYFIP+NCKAP1) -> ARP2/3 -> (ACTB,ACTG1)

Steps:
Step 1: IpgD (ipgD) leads to PI(5)P (1-Phosphatidyl-1D-myo-inositol 5-phosphate).
Step 2: PI(5)P activates PI3K (PIK3CA, PIK3CB, PIK3CD).
Step 3: PI3K leads to PIP3 (Phosphatidylinositol-3, 4, 5-trisphosphate).
Step 4: PIP3 activates ARNO (CYTH4, CYTH3, CYTH2, CYTH1).
Step 5: ARNO activates ARF6.
Step 6: ARF6 activates ARF1.
Step 7: ARF1 activates (WASF+ABI1+HSPC300+CYFIP+NCKAP1) ((WASF2, WASF3, WASF1)+ABI1+BRK1+(CYFIP1, CYFIP2)+(NCKAP1, NCKAP1L)).
Step 8: (WASF+ABI1+HSPC300+CYFIP+NCKAP1) activates ARP2/3 (ACTR2+ACTR3+ARPC1A+ARPC1B+ARPC2+ARPC3+ARPC4+ARPC5+ARPC5L).
Step 9: ARP2/3 activates (ACTB,ACTG1).

Perturbants:
  K13085 (IpgD)  ipgD; phosphatidylinositol-4,5-bisphosphate 4-phosphatase

Metabolites:
  1-Phosphatidyl-1D-myo-inositol 5-phosphate (C11557)
  Phosphatidylinositol-3,4,5-trisphosphate (C05981)

Genes:
  PIK3CA; phosphatidylinositol-4,5-bisphosphate 3-kinase catalytic subunit alpha (GeneID 5290)
  PIK3CB; phosphatidylinositol-4,5-bisphosphate 3-kinase catalytic subunit beta (GeneID 5291)
  PIK3CD; phosphatidylinositol-4,5-bisphosphate 3-kinase catalytic subunit delta (GeneID 5293)
  CYTH4; cytohesin 4 (GeneID 27128)
  CYTH3; cytohesin 3 (GeneID 9265)
  CYTH2; cytohesin 2 (GeneID 9266)
  CYTH1; cytohesin 1 (GeneID 9267)
  ARF6; ADP ribosylation factor 6 (GeneID 382)
  ARF1; ADP ribosylation factor 1 (GeneID 375)
  WASF2; WASP family member 2 (GeneID 10163)
  WASF3; WASP family member 3 (GeneID 10810)
  WASF1; WASP family member 1 (GeneID 8936)
  ABI1; abl interactor 1 (GeneID 10006)
  BRK1; BRICK1 subunit of SCAR/WAVE actin nucleating complex (GeneID 55845)
  CYFIP1; cytoplasmic FMR1 interacting protein 1 (GeneID 23191)
  CYFIP2; cytoplasmic FMR1 interacting protein 2 (GeneID 26999)
  NCKAP1; NCK associated protein 1 (GeneID 10787)
  NCKAP1L; NCK associated protein 1 like (GeneID 3071)
  ACTR2; actin related protein 2 (GeneID 10097)
  ACTR3; actin related protein 3 (GeneID 10096)
  ARPC1A; actin related protein 2/3 complex subunit 1A (GeneID 10552)
  ARPC1B; actin related protein 2/3 complex subunit 1B (GeneID 10095)
  ARPC2; actin related protein 2/3 complex subunit 2 (GeneID 10109)
  ARPC3; actin related protein 2/3 complex subunit 3 (GeneID 10094)
  ARPC4; actin related protein 2/3 complex subunit 4 (GeneID 10093)
  ARPC5; actin related protein 2/3 complex subunit 5 (GeneID 10092)
  ARPC5L; actin related protein 2/3 complex subunit 5 like (GeneID 81873)
  ACTB; actin beta (GeneID 60)
  ACTG1; actin gamma 1 (GeneID 71)

Network maps:
  Shigella (nt06182)

Pathways:
  Shigellosis (hsa05131)

Diseases:
  Shigellosis (H00299)

References:
  Garza-Mayers AC et al. Shigella flexneri regulation of ARF6 activation during bacterial entry via an IpgD-mediated positive feedback loop. mBio 6:e02584 (2015) doi:10.1128/mBio.02584-14
  Van Acker T et al. The Small GTPase Arf6: An Overview of Its Mechanisms of Action and of Its Role in Host(-)Pathogen Interactions and Innate Immunity. Int J Mol Sci 20:E2209 (2019) doi:10.3390/ijms20092209
